Class: G protein-coupled receptor

Ligands:
- Endogenous: CXCL16 [CXCL16] (agonist, full agonist, selective; pKd 9.0; human; PMID 11290797)
- [125I]CXCL16 (human) (agonist, full agonist; human)

Target: CXCR6
Family: Chemokine receptors
Genes: human CXCR6; mouse Cxcr6; rat Cxcr6